Possible Homo sapiens genes, matched automatically to the figure's text: GSK3B, MAX, MYC

Caption: Hypothetical model of signal transduction pathways involved in Ha-ras-mediated AEG-1 induction. Ha-ras activates the PI3K signaling cascade resulting in increased binding of Myc-Max to the AEG-1 promoter and augments AEG-1 expression. AEG-1 activates the NF-κB pathway that regulates expression of genes involved in migration and invasion and thus plays a crucial role in Ha-ras-mediated tumor progression.
Paper: Astrocyte Elevated Gene (AEG)-1: recent insights into a novel gene involved in tumor progression, metastasis and neurodegeneration. Luni Emdad, et al. Pharmacol Ther. ;114(2):155-170. PMC2039930, Fig. 7
Pathway figure: Signal transduction pathways involved in Ha-ras-mediated AEG-1 induction
